(-)-dehydrodiconiferyl acid ketone + a quinone + H2O = (-)-dehydrodiconiferyl acid carboxylate + a quinol + H(+)
Rhea reaction RHEA:49848

Left side:
- (-)-dehydrodiconiferyl acid ketone [(−)-DCA-CL(1−)]: CHEBI:131933; formula C20H17O7, charge -1; SMILES COc1cc([C@@H]2Oc3c(OC)cc(/C=C/C(=O)[O-])cc3[C@H]2C=O)ccc1O
- a quinone [1,4-benzoquinones]: CHEBI:132124; formula C6O2R4, charge 0; SMILES [1*]C1=C([2*])C(=O)C([3*])=C([4*])C1=O
- H2O [water]: CHEBI:15377; formula H2O, charge 0; SMILES O
Right side:
- (-)-dehydrodiconiferyl acid carboxylate [(−)-DCA-CC(2−)]: CHEBI:131934; formula C20H16O8, charge -2; SMILES COc1cc([C@@H]2Oc3c(OC)cc(/C=C/C(=O)[O-])cc3[C@H]2C(=O)[O-])ccc1O
- a quinol [hydroquinones]: CHEBI:24646; formula C6H2O2R4, charge 0; SMILES [1*]c1c([2*])c(O)c([3*])c([4*])c1O
- H(+) [hydron]: CHEBI:15378; formula H, charge 1; SMILES [H+]
Reaction SMILES (left to right): COC1=CC([C@@H]2OC3=C(OC)C=C(/C=C/C(=O)[O-])C=C3[C@H]2C=O)=CC=C1O.[1*]C1=C([2*])C(=O)C([3*])=C([4*])C1=O.[H]O[H]>>COC1=CC([C@@H]2OC3=C(OC)C=C(/C=C/C(=O)[O-])C=C3[C@H]2C(=O)[O-])=CC=C1O.[1*]C1=C(O)C([4*])=C([3*])C(O)=C1[2*].[H+]
Status: approved, chemically balanced.
Comment: RHEA:49848 part of RHEA:49840

Literature: PMID:26362985
